Organism: Arabidopsis thaliana
Source: AraCyc 15.0

Reaction steps:
1. H2O + NAD+ + L-glutamate => 2-oxoglutarate + ammonium + NADH + H+ (EC 1.4.1.2)
   enzyme: glutamate dehydrogenase (NADH-dependent), encoded by AT5G18170.1, AT5G07440.1; evidence: experimental, PMID 9112779, 8643469
   enzyme: glutamate dehydrogenase, encoded by AT3G03910.1; evidence: computational

Genes (3): GDH1, GDH2, GDH3

This is the pathway L-glutamate degradation I

Identifier: GLUTAMATE-DEG1-PWY
Synonyms: glutamate dehydrogenase shunt; GDH shunt
Pathway class: L-glutamate Degradation
Evidence: experimental
References: PMID 11912240, 8643469, 9112779, 15032856, 11181711

Summary:
Plants have evolved to capture available carbon and nitrogen and to maintain the balance of the two to meet different needs of cells for carbon and nitrogen compounds. The ammonia assimilation cycle, involving glutamine synthetase and glutamate synthase, and the glutamate dehydrogenase shunt (GDH shunt) play important roles in the maintenance of carbon and nitrogen balance. The former stores extra nitrogen in the form of glutamate, the latter returns carbons in the amino acid back to carbon metabolism. Under severe carbon shortage conditions, glutamate is converted to 2-oxoglutarate via the GDH shunt. 2-oxoglutarate then enters the TCA cycle and carbon metabolism. Plants lacking the capability of operating the GDH shunt, such as the glutamate dehydrogenase null mutants, have inhibited growth, especially under stress when carbon metabolism is in intense demand[PMID 8643469]. The GDH shunt is also thought to provide a means in maintaining the internal glutamate concentration which was shown remarkably constant in Arabidopsis leaves. The only enzyme involved in the GDH shunt, glutamate dehydrogenase, is NADH-dependent and is located in the mitochondria.
